Organism: Edwardsiella tarda EIB202
Source: RegPrecise 3
Regulator type: Transcription factor
Regulation mode: activator
Size: 1 genes in 1 operons
Method: comparative genomics reconstruction; positions are relative to the first gene's start codon

Regulated operons:
- zntA. Site: ACTCTGGAGTCGACTCCAACGT at -71 (score 7.3). Genes: zntA (ETAE_0137): Lead, cadmium, zinc and mercury transporting ATPase (EC 3.6.3.3) (EC 3.6.3.5); Copper-translocating P-type ATPase (EC 3.6.3.4).

Regulon: ZntR regulon
Biological process: Zinc resistance
Effector: Zinc ion, (Zn2+)
Regulator family: MerR
Regulator locus tag: ETAE_3205
Regulog: ZntR - Enterobacteriales
